# ASK10

Organism: Saccharomyces cerevisiae S288C
Source: Gene Ontology annotations (SGD)

Targets (1):
- FPS1 (S000003966), Fps1p: target of channel regulator activity, mutant phenotype, PMID 24298058

Regulator gene: S000003329, Ask10p
